Affected pathways in SHH-activated medulloblastoma
Decoding Somatic Driver Gene Mutations and Affected Signaling Pathways in Human Medulloblastoma Subgroups. Charles J. Robbins, et al. J Cancer. 2018;9(24):4596-4610. PMC6299398, F2

Affected pathways in SHH-activated medulloblastoma. Loss-of-function mutations in PTCH1 and SUFU result in activation of the SHH pathway. The SCF complex partially degrades Gli2/Gli3 into transcriptional repressor forms and completely degrades Gli1 when sequestered by SUFU. Shh ligand binds to PTCH1 and releases its inhibition of SMO. SMO activation decreases SUFU sequestration, allowing Gli family transcription factors to localize to the nucleus to promote downstream SHH transcriptional events. Gain-of-function mutations in CUL1 of the SCF complex may promote the ubiquitination of Gli transcription factors and result in transcriptional inhibition of downstream SHH activity. In the somatic TP53 mutant, TP53 loss-of-function and DYNC1H1 gain-of-function promote proliferation of cancer cells.

Text mining of the figure suggests these Homo sapiens genes: TP53, PTCH1, SMO, CUL1, SUFU, GLI1, GLI3, GLI2, RBX1, SKP1, DYNC1H1
